Reaction: NAD(P) (MNXM137) + dihydrosanguinarine (MNXM1821) = NAD(P)H (MNXM162231) + sanguinarine (MNXM4103)
Not balanced or not checked.
Compounds:
- NAD(P) (MNXM137; metacycM:NAD-P-OR-NOP), C21H25N7O14P2*, charge -1, SMILES [*]O[C@@H]1[C@H](O)[C@@H](COP(=O)([O-])OP(=O)([O-])OC[C@H]2O[C@@H]([N+]3=CC=CC(C(N)=O)=C3)[C@H](O)[C@@H]2O)O[C@H]1N1C=NC2=C(N)N=CN=C21
- dihydrosanguinarine (MNXM1821; chebi:17209), C20H15NO4, charge 0, SMILES CN1CC2=C(C=CC3=C2OCO3)C2=CC=C3C=C4OCOC4=CC3=C21
- NAD(P)H (MNXM162231; metacycM:NADH-P-OR-NOP), C21H26N7O14P2*, charge -2, SMILES [*]O[C@@H]1[C@H](O)[C@@H](COP(=O)([O-])OP(=O)([O-])OC[C@H]2O[C@@H](N3C=CCC(C(N)=O)=C3)[C@H](O)[C@@H]2O)O[C@H]1N1C=NC2=C1N=CN=C2N
- sanguinarine (MNXM4103; chebi:17183), C20H14NO4, charge 1, SMILES C[N+]1=C2C3=C(C=CC2=C2C=CC4=C(OCO4)C2=C1)C=C1OCOC1=C3

The same reaction in each source database:
- MetaCyc: dihydrosanguinarine + NAD(P)+ <= sanguinarine + NAD(P)H
- ModelSEED: Sanguinarine + NADH-P-OR-NOP = Dihydrosanguinarine + NAD-P-OR-NOP

Names: RXN-9276.c; sanguinarine reductase
EC numbers: 1.3.1.107 (sanguinarine reductase)
Source identifiers: MetaCyc RXN-9276, ModelSEED rxn25471
MetaNetX MNXR122737
